PCDH11Y: pathway-derived functional interactions
Reactome functional interaction network. Organism: Homo sapiens.

PCDH11Y is acted on by [catalysis, same complex, shared input] CTNNB1.
PCDH11Y is functionally linked, without direction, to [same complex, shared input] ACTA1, ACTA2, ACTB, ACTBL2, ACTC1, ACTG1, ACTG2, CTNNA2.
PCDH11Y is functionally linked, without direction, to [same complex] CTNNA1, CTNNA3, CTNNAL1.
PCDH11Y is functionally linked, without direction, to [shared input] CDH1, CDH10, CDH11, CDH12, CDH13, CDH15, CDH16, CDH17, CDH18, CDH19, CDH20, CDH22, CDH23, CDH24, CDH3, CDH4, CDH5, CDH6, CDH7, CDH8, CDH9, CDHR1, CDHR2, CELSR1, CELSR2, CELSR3, DCHS1, FAT1, FAT2, PCDH1, PCDH10, PCDH11X, PCDH12, PCDH15, PCDH20, PCDH7, PCDH8, PCDH9, PCDHA1, PCDHA10, PCDHA11, PCDHA12, PCDHA13, PCDHA2, PCDHA3, PCDHA4, PCDHA5, PCDHA6, PCDHA7, PCDHA8, PCDHA9, PCDHAC1, PCDHAC2, PCDHB1, PCDHB10, PCDHB11, PCDHB12, PCDHB13, PCDHB14, PCDHB15, PCDHB16, PCDHB2, PCDHB3, PCDHB4, PCDHB5, PCDHB6, PCDHB7, PCDHB8, PCDHGA1, PCDHGA10, PCDHGA11, PCDHGA12, PCDHGA2, PCDHGA3, PCDHGA5, PCDHGA6, PCDHGA7, PCDHGA8, PCDHGB1, PCDHGB2, PCDHGB4, PCDHGB6, PCDHGB7, PCDHGC3, PCDHGC4, PCDHGC5.